fructoselysine and psicoselysine degradation (MetaCyc pathway; reactions matched in BKMS-react)

1. N6-(D-fructosyl)-L-lysine = N6-(D-psicosyl)-L-lysine
   enzyme: fructoselysine 3-epimerase (EC 5.1.3.41) [Escherichia coli K-12 frlC]
   note: natural substrates
   ids: MetaCyc RXN0-4841; BRENDA BR52074
2. ATP + N6-(D-fructosyl)-L-lysine = ADP + N6-(6-phospho-D-fructosyl)-L-lysine
   enzyme: fructoselysine 6-kinase (EC 2.7.1.218) [Escherichia coli K-12 frlD]
   note: natural substrates
   ids: KEGG R08124; MetaCyc RXN0-962; SABIO-RK 15272; BRENDA BR52168
3. N6-(1-deoxy-6-O-phospho-D-fructos-1-yl)-L-lysine + H2O = beta-D-glucose 6-phosphate + L-lysine
   enzyme: no enzyme assigned
   note: natural substrates
   ids: MetaCyc RXN0-963
Gene names in square brackets are Swiss-Prot proteins with that EC number.